Cortisone
organism not stated, Comparative Toxicogenomics Database, MeSH D003348

Interactions in context:
- [HSD11B1 protein co-treated with Cortisone] results in decreased expression of GSTA2 mRNA (PMID 22606287)
- [HSD11B1 protein co-treated with Cortisone] results in decreased expression of HMOX1 (PMID 22606287)
- HSD11B1 protein affects the metabolism of Cortisone (PMID 15877012)
- HSD11B1 protein results in increased activity of Cortisone (PMID 22606287)
- HSD11B1 protein results in increased metabolism of Cortisone (PMID 19696010)
- [HSD11B1 protein results in increased metabolism of Cortisone] which results in increased chemical synthesis of Hydrocortisone (PMID 19696010)
- HSD11B2 protein affects the metabolism of Cortisone (PMID 15743993)
- HSD11B2 protein results in increased chemical synthesis of Cortisone (PMID 17515840)
- [HSD11B2 protein results in increased metabolism of Hydrocortisone] which results in increased chemical synthesis of Cortisone (PMID 19696010)
